Kinetic measurements of one enzymatic reaction
Escherichia coli: In phosphorous-containing anhydrides (EC 3.6.1), rsgA (P39286). Source: YjeQ, an essential, conserved, uncharacterized protein from Escherichia coli, is an unusual GTPase with circularly permuted G-motifs and marked burst kinetics (PMID 12220175).
  forward direction; rate law Michaelis-Menten; recombinant; pH 7.5, 23 °C; kcat/Km(dATP) 1.4 M^-1 s^-1, concentration(unknown compound) 1e-06 M, concentration(dATP) 1e-05 to 0.005 M, kcat 0.001444 ± 5.556e-05 s^-1, Km(dATP) 0.001 ± 0.0001 M
SARS coronavirus: nucleoside-triphosphatase (EC 3.6.1.15). Source: The severe acute respiratory syndrome (SARS) coronavirus NTPase/helicase belongs to a distinct class of 5` to 3` viral helicases (PMID 12917423).
  forward direction; rate law Michaelis-Menten; recombinant; pH 6.6, 25 °C; Km(dATP) 0.0002 M, kcat 14.8 s^-1, concentration(unknown compound) 8e-09 M, concentration(dATP) 0 to 0.003 M, kcat/Km(dATP) 7.4e+04 M^-1 s^-1
Xenopus laevis: RNA helicase (EC 3.6.4.13), an3 (P24346). Source: Nuclear export of the DEAD box An3 protein by CRM1 is coupled to An3 helicase activity (PMID 10766770).
  forward direction; tissue oocyte; activated by RNA; rate law Michaelis-Menten; recombinant; pH 7.3, 37 °C; concentration(unknown compound) 0.004 to 0.0193 mg/ml, concentration(RNA) 0.04 mg/ml, concentration(dATP) 5e-06 to 0.000625 M, kcat 0.15 s^-1, Km(dATP) 6.5e-05 M

Reaction: H2O + dATP <-> Phosphate + dADP (SABIO-RK)